Pathway figure: Multiple pathways aim to protect cardiomyocytes by suppressing the activation of BAK/BAX as the downstream node
Paper: BAK and BAX: Therapeutic Targets for Acute Myocardial Infarction and Myocardial Ischemia-Reperfusion Injury. Zejun Xu, et al. Biology (Basel). 2026 Jan;15(1). PMC12784964, F5
Possible Homo sapiens genes, matched automatically to the figure's text: BCL2, BAX, MCL1, BAD, PKM
Possible Mus musculus genes, matched automatically to the figure's text: Bcl2, Bax, Mcl1, Bad, Pkm

Caption: Multiple pathways aim to protect cardiomyocytes by suppressing the activation of BAK/BAX as the downstream node. In the condition of ischemia and hypoxia, the activation of kinase pathways such as AKT, ERK, and PKM increases the levels or activities of anti-apoptotic proteins and decreases the levels or activities of pro-apoptotic proteins, while the activation of the nrf2 pathway can inhibit excessive ROS-induced cellular damage. These processes ultimately aim to reduce the activation of BAK/BAX, thereby decreasing the occurrence of apoptosis
